Thiamine diphosphate biosynthesis in Staphylococcus aureus (strain Mu3 / ATCC 700698)

Class: Cofactor biosynthesis

Member: Probable tRNA sulfurtransferase, gene thiI (SAHV_1701), UniProt A7X3E5, EC 2.8.1.4
  [ThiI sulfur-carrier protein]-S-sulfanyl-L-cysteine + a uridine in tRNA + 2 reduced [2Fe-2S]-[ferredoxin] + ATP + H(+) = [ThiI sulfur-carrier protein]-L-cysteine + a 4-thiouridine in tRNA + 2 oxidized [2Fe-2S]-[ferredoxin] + AMP + diphosphate [RHEA:24176]
  [ThiS sulfur-carrier protein]-C-terminal Gly-Gly-AMP + S-sulfanyl-L-cysteinyl-[cysteine desulfurase] + AH2 = [ThiS sulfur-carrier protein]-C-terminal-Gly-aminoethanethioate + L-cysteinyl-[cysteine desulfurase] + A + AMP + 2 H(+) [RHEA:43340]
  Location: Cytoplasm
  Evidence for the pathway: by sequence model

Sub-pathway: 4-methyl-5-(2-phosphoethyl)-thiazole from 5-(2-hydroxyethyl)-4-methylthiazole
Step 1 of 1: Hydroxyethylthiazole kinase, gene thiM (SAHV_2077), UniProt A7X4S9, EC 2.7.1.50
  5-(2-hydroxyethyl)-4-methylthiazole + ATP = 4-methyl-5-(2-phosphooxyethyl)-thiazole + ADP + H(+) [RHEA:24212]
  Cofactors: Mg(2+)
  Function: Catalyzes the phosphorylation of the hydroxyl group of 4-methyl-5-beta-hydroxyethylthiazole (THZ).
  Evidence for the pathway: by sequence model

Sub-pathway: thiamine phosphate from 4-amino-2-methyl-5-diphosphomethylpyrimidine and 4-methyl-5-(2-phosphoethyl)-thiazole
Step 1 of 1: Thiamine-phosphate synthase, gene thiE (SAHV_2076), UniProt A7X4S8, EC 2.5.1.3
  2-[(2R,5Z)-2-carboxy-4-methylthiazol-5(2H)-ylidene]ethyl phosphate + 4-amino-2-methyl-5-(diphosphooxymethyl)pyrimidine + 2 H(+) = thiamine phosphate + CO2 + diphosphate [RHEA:47844]
  2-(2-carboxy-4-methylthiazol-5-yl)ethyl phosphate + 4-amino-2-methyl-5-(diphosphooxymethyl)pyrimidine + 2 H(+) = thiamine phosphate + CO2 + diphosphate [RHEA:47848]
  4-methyl-5-(2-phosphooxyethyl)-thiazole + 4-amino-2-methyl-5-(diphosphooxymethyl)pyrimidine + H(+) = thiamine phosphate + diphosphate [RHEA:22328]
  Cofactors: Mg(2+)
  Evidence for the pathway: by sequence model
